Organism: Homo sapiens

Regulation collected from pathway and interaction resources:
AR (Androgen receptor) regulates transcription of [this gene product] [HTRIdb; PMID 20610535]

Intercellular roles and location: cell surface, plasma membrane, receptor, transmembrane, transporter

Target: SLC2A9
Identifier: Q9NRM0
Protein name: Solute carrier family 2, facilitated glucose transporter member 9